Citric Acid Cycle in Streptomyces coelicolor A3(2)
Subsystem of Sco-GEM, a genome-scale metabolic model of Streptomyces coelicolor A3(2). It holds 9 reactions and 21 genes.
The model file names no subsystems; reactions are grouped by the subsystem or pathway that their identifiers have in BiGG, VMH, KEGG or MetaCyc, so a group may be only a fragment of its pathway.

1. fumarase (FUM), EC 4.2.1.2
   Fumarate + H2O <-> L-Malate  (cytoplasm)
   Genes: fumC [SCO5042] or SCO5044

2. succinyl-CoA synthetase (ADP-forming) (SUCOAS), EC 6.2.1.5
   ATP + CoA + Succinate <-> ADP + Phosphate + Succinyl-CoA  (cytoplasm)
   Genes: (sucC [SCO4808] and SCO4809) or (sucC [SCO6585] and SCO6586)

3. aconitase (half-reaction A, Citrate hydro-lyase) (ACONTa), EC 4.2.1.3
   Citrate <-> cis-Aconitate + H2O  (cytoplasm)
   Genes: SCO5999

4. aconitase (half-reaction B, Isocitrate hydro-lyase) (ACONTb), EC 4.2.1.3
   cis-Aconitate + H2O <-> Isocitrate  (cytoplasm)
   Genes: SCO5999

5. isocitrate dehydrogenase (NADP) (ICDHyr), EC 1.1.1.42
   Isocitrate + NADP+ -> 2-Oxoglutarate + CO2 + NADPH  (cytoplasm)
   Genes: SCO7000

6. 2-Oxogluterate dehydrogenase (AKGDH), EC 1.2.4.2, 1.8.1.4, 2.3.1.61
   2-Oxoglutarate + CoA + NAD+ -> CO2 + NADH + Succinyl-CoA  (cytoplasm)
   Genes: kgd [SCO5281] and (SCO2181 or SC4B10.24c [SCO7123] or SCO1268) and (SCM1.17c [SCO0884] or SCO2180 or SCK13.11 [SCO4919])

7. Citrate lyase (CITL), EC 4.1.3.6
   Citrate -> Acetate + Oxaloacetate  (cytoplasm)
   Genes: SC4G6.02 [SCO2033] or SC9C7.07c [SCO6471]

8. citrate synthase (CS), EC 2.3.3.1
   Acetyl-CoA + H2O + Oxaloacetate -> Citrate + CoA + H+  (cytoplasm)
   Genes: gltA [SCO2736] or SCD10.20 [SCO4388] or SCO5831 or SCO5832

9. malate dehydrogenase (MDH), EC 1.1.1.37
   H+ + NADH + Oxaloacetate -> L-Malate + NAD+  (cytoplasm)
   Genes: SCO4827